4-phospho-L-aspartyl-tRNA(Asn) + NH4(+) = L-asparaginyl-tRNA(Asn) + phosphate + H(+)
Rhea reaction RHEA:57920 (part 3 of 3)

Left side:
- 4-phospho-L-aspartyl-tRNA(Asn): GENERIC:15033; reactive part 3'-(4-phosphooxy-L-aspartate)adenylyl group (CHEBI:142450)
- NH4(+) [ammonium]: CHEBI:28938; formula H4N, charge 1; SMILES [NH4+]
Right side:
- L-asparaginyl-tRNA(Asn): GENERIC:9674; reactive part 3'-(L-asparaginyl)adenylyl group (CHEBI:78515)
- phosphate [hydrogenphosphate]: CHEBI:43474; formula HO4P, charge -2; SMILES O=P([O-])([O-])O
- H(+) [hydron]: CHEBI:15378; formula H, charge 1; SMILES [H+]
Reaction SMILES (left to right): *P(=O)([O-])OC[C@H]1O[C@@H](N2C=NC3=C2N=CN=C3N)[C@H](O)[C@@H]1OC(=O)[C@@H](N)CC(=O)OP(=O)([O-])[O-].[H][N+]([H])([H])[H]>>*P(=O)([O-])OC[C@H]1O[C@@H](N2C=NC3=C2N=CN=C3N)[C@H](O)[C@@H]1OC(=O)[C@@H](N)CC(N)=O.O=P([O-])([O-])O.[H+]
Status: approved, chemically balanced.
Comment: RHEA:57920 part of RHEA:14513

- Polynucleobacter asymbioticus (strain DSM 18221 / CIP 109841 / QLW-P1DMWA-1) (Polynucleobacter necessarius subsp. asymbioticus): gatB, Aspartyl/glutamyl-tRNA(Asn/Gln) amidotransferase subunit B (A4T0G5; by sequence model)
- Prochlorococcus marinus (strain AS9601): gatB, Aspartyl/glutamyl-tRNA(Asn/Gln) amidotransferase subunit B (A2BNH6; by sequence model)
- Prochlorococcus marinus (strain MIT 9303): gatB, Aspartyl/glutamyl-tRNA(Asn/Gln) amidotransferase subunit B (A2CDJ8; by sequence model)
- Prochlorococcus marinus (strain MIT 9312): gatB, Aspartyl/glutamyl-tRNA(Asn/Gln) amidotransferase subunit B (Q31DD5; by sequence model)
- Prochlorococcus marinus (strain MIT 9313): gatB, Aspartyl/glutamyl-tRNA(Asn/Gln) amidotransferase subunit B (Q7TUK1; by sequence model)
- Prochlorococcus marinus (strain MIT 9515): gatB, Aspartyl/glutamyl-tRNA(Asn/Gln) amidotransferase subunit B (A2BU03; by sequence model)
- Prochlorococcus marinus (strain NATL1A): gatB, Aspartyl/glutamyl-tRNA(Asn/Gln) amidotransferase subunit B (A2BZG6; by sequence model)
- Prochlorococcus marinus (strain NATL2A): gatB, Aspartyl/glutamyl-tRNA(Asn/Gln) amidotransferase subunit B (Q46I09; by sequence model)
- Prochlorococcus marinus (strain SARG / CCMP1375 / SS120): gatB, Aspartyl/glutamyl-tRNA(Asn/Gln) amidotransferase subunit B (Q7VEG1; by sequence model)
- Prochlorococcus marinus subsp. pastoris (strain CCMP1986 / NIES-2087 / MED4): gatB, Aspartyl/glutamyl-tRNA(Asn/Gln) amidotransferase subunit B (Q7V3M7; by sequence model)
- Prosthecochloris aestuarii (strain DSM 271 / SK 413): gatB, Aspartyl/glutamyl-tRNA(Asn/Gln) amidotransferase subunit B (B4S5P3; by sequence model)
- Protochlamydia amoebophila (strain UWE25): gatB, Aspartyl/glutamyl-tRNA(Asn/Gln) amidotransferase subunit B (Q6MDF6; by sequence model)
- Pseudarthrobacter chlorophenolicus (strain ATCC 700700 / DSM 12829 / CIP 107037 / JCM 12360 / KCTC 9906 / NCIMB 13794 / A6) (Arthrobacter chlorophenolicus): gatB, Aspartyl/glutamyl-tRNA(Asn/Gln) amidotransferase subunit B (B8HFK2; by sequence model)
- Pseudomonas aeruginosa (strain ATCC 15692 / DSM 22644 / CIP 104116 / JCM 14847 / LMG 12228 / 1C / PRS 101 / PAO1): gatB, Aspartyl/glutamyl-tRNA(Asn/Gln) amidotransferase subunit B (Q9HVT7; by sequence model)
- Pseudomonas aeruginosa (strain LESB58): gatB, Aspartyl/glutamyl-tRNA(Asn/Gln) amidotransferase subunit B (B7V024; by sequence model)
- Pseudomonas aeruginosa (strain UCBPP-PA14): gatB, Aspartyl/glutamyl-tRNA(Asn/Gln) amidotransferase subunit B (Q02GV7; by sequence model)
- Pseudomonas entomophila (strain DSM 28517 / CCUG 61470 / CECT 7985 / L48): gatB, Aspartyl/glutamyl-tRNA(Asn/Gln) amidotransferase subunit B (Q1IED4; by sequence model)
- Pseudomonas fluorescens (strain ATCC BAA-477 / NRRL B-23932 / Pf-5): gatB, Aspartyl/glutamyl-tRNA(Asn/Gln) amidotransferase subunit B (Q4KIA9; by sequence model)
- Pseudomonas fluorescens (strain Pf0-1): gatB, Aspartyl/glutamyl-tRNA(Asn/Gln) amidotransferase subunit B (Q3KI28; by sequence model)
- Pseudomonas fluorescens (strain SBW25): gatB, Aspartyl/glutamyl-tRNA(Asn/Gln) amidotransferase subunit B (C3K6Y3; by sequence model)
- Pseudomonas paraeruginosa (strain DSM 24068 / PA7) (Pseudomonas aeruginosa (strain PA7)): gatB, Aspartyl/glutamyl-tRNA(Asn/Gln) amidotransferase subunit B (A6VBJ9; by sequence model)
- Pseudomonas putida (strain ATCC 47054 / DSM 6125 / CFBP 8728 / NCIMB 11950 / KT2440): gatB, Aspartyl/glutamyl-tRNA(Asn/Gln) amidotransferase subunit B (Q88PC0; by sequence model)
- Pseudomonas putida (strain ATCC 700007 / DSM 6899 / JCM 31910 / BCRC 17059 / LMG 24140 / F1): gatB, Aspartyl/glutamyl-tRNA(Asn/Gln) amidotransferase subunit B (A5VZ21; by sequence model)
- Pseudomonas putida (strain GB-1): gatB, Aspartyl/glutamyl-tRNA(Asn/Gln) amidotransferase subunit B (B0KQF9; by sequence model)
- Pseudomonas putida (strain W619): gatB, Aspartyl/glutamyl-tRNA(Asn/Gln) amidotransferase subunit B (B1JDP2; by sequence model)
- Pseudomonas savastanoi pv. phaseolicola (strain 1448A / Race 6) (Pseudomonas syringae pv. phaseolicola (strain 1448A / Race 6)): gatB, Aspartyl/glutamyl-tRNA(Asn/Gln) amidotransferase subunit B (Q48E91; by sequence model)
- Pseudomonas syringae pv. syringae (strain B728a): gatB, Aspartyl/glutamyl-tRNA(Asn/Gln) amidotransferase subunit B (Q4ZNS6; by sequence model)
- Pseudomonas syringae pv. tomato (strain ATCC BAA-871 / DC3000): gatB, Aspartyl/glutamyl-tRNA(Asn/Gln) amidotransferase subunit B (Q87WR8; by sequence model)
- Pseudothermotoga lettingae (strain ATCC BAA-301 / DSM 14385 / NBRC 107922 / TMO) (Thermotoga lettingae): gatB, Aspartyl/glutamyl-tRNA(Asn/Gln) amidotransferase subunit B (A8F5H5; by sequence model)
- Psychrobacter arcticus (strain DSM 17307 / VKM B-2377 / 273-4): gatB, Aspartyl/glutamyl-tRNA(Asn/Gln) amidotransferase subunit B (Q4FUG5; by sequence model)
- Psychrobacter cryohalolentis (strain ATCC BAA-1226 / DSM 17306 / VKM B-2378 / K5): gatB, Aspartyl/glutamyl-tRNA(Asn/Gln) amidotransferase subunit B (Q1QDJ5; by sequence model)
- Ralstonia nicotianae (strain ATCC BAA-1114 / GMI1000) (Ralstonia solanacearum): gatB, Aspartyl/glutamyl-tRNA(Asn/Gln) amidotransferase subunit B (Q8Y3C6; by sequence model)
- Ralstonia pickettii (strain 12J): gatB, Aspartyl/glutamyl-tRNA(Asn/Gln) amidotransferase subunit B (B2U7W0; by sequence model)
- Rhizobium etli (strain ATCC 51251 / DSM 11541 / JCM 21823 / NBRC 15573 / CFN 42): gatB, Aspartyl/glutamyl-tRNA(Asn/Gln) amidotransferase subunit B (Q2K933; by sequence model)
- Rhizobium etli (strain CIAT 652): gatB, Aspartyl/glutamyl-tRNA(Asn/Gln) amidotransferase subunit B (B3PXX8; by sequence model)
- Rhizobium johnstonii (strain DSM 114642 / LMG 32736 / 3841) (Rhizobium leguminosarum bv. viciae): gatB, Aspartyl/glutamyl-tRNA(Asn/Gln) amidotransferase subunit B (Q1MHI9; by sequence model)
- Rhizobium leguminosarum bv. trifolii (strain WSM2304): gatB, Aspartyl/glutamyl-tRNA(Asn/Gln) amidotransferase subunit B (B5ZMJ6; by sequence model)
- Rhizobium meliloti (strain 1021) (Ensifer meliloti) (Sinorhizobium meliloti): gatB, Aspartyl/glutamyl-tRNA(Asn/Gln) amidotransferase subunit B (Q92QK5; by sequence model)
- Rhizorhabdus wittichii (strain DSM 6014 / CCUG 31198 / JCM 15750 / NBRC 105917 / EY 4224 / RW1) (Sphingomonas wittichii): gatB, Aspartyl/glutamyl-tRNA(Asn/Gln) amidotransferase subunit B (A5V3U9; by sequence model)
- Rhodococcus erythropolis (strain PR4 / NBRC 100887): gatB, Aspartyl/glutamyl-tRNA(Asn/Gln) amidotransferase subunit B (C0ZXL3; by sequence model)
- Rhodococcus jostii (strain RHA1): gatB, Aspartyl/glutamyl-tRNA(Asn/Gln) amidotransferase subunit B (Q0S2I1; by sequence model)
- Rhodococcus opacus (strain B4): gatB, Aspartyl/glutamyl-tRNA(Asn/Gln) amidotransferase subunit B (C1B2L3; by sequence model)
- Rhodopirellula baltica (strain DSM 10527 / NCIMB 13988 / SH1): gatB, Aspartyl/glutamyl-tRNA(Asn/Gln) amidotransferase subunit B (Q7UK56; by sequence model)
- Rhodopseudomonas palustris (strain ATCC BAA-98 / CGA009): gatB, Aspartyl/glutamyl-tRNA(Asn/Gln) amidotransferase subunit B (P61347; by sequence model)
- Rhodopseudomonas palustris (strain BisA53): gatB, Aspartyl/glutamyl-tRNA(Asn/Gln) amidotransferase subunit B (Q07L96; by sequence model)
- Rhodopseudomonas palustris (strain BisB18): gatB, Aspartyl/glutamyl-tRNA(Asn/Gln) amidotransferase subunit B (Q215W3; by sequence model)
- Rhodopseudomonas palustris (strain BisB5): gatB, Aspartyl/glutamyl-tRNA(Asn/Gln) amidotransferase subunit B (Q135J9; by sequence model)
- Rhodopseudomonas palustris (strain HaA2): gatB, Aspartyl/glutamyl-tRNA(Asn/Gln) amidotransferase subunit B (Q2IXB5; by sequence model)
- Rhodospirillum centenum (strain ATCC 51521 / SW): gatB, Aspartyl/glutamyl-tRNA(Asn/Gln) amidotransferase subunit B (B6IPU4; by sequence model)
- Rhodospirillum rubrum (strain ATCC 11170 / ATH 1.1.1 / DSM 467 / LMG 4362 / NCIMB 8255 / S1): gatB, Aspartyl/glutamyl-tRNA(Asn/Gln) amidotransferase subunit B (Q2RPH5; by sequence model)
- Rickettsia africae (strain ESF-5): gatB, Aspartyl/glutamyl-tRNA(Asn/Gln) amidotransferase subunit B (C3PMI9; by sequence model)
- Rickettsia bellii (strain OSU 85-389): gatB, Aspartyl/glutamyl-tRNA(Asn/Gln) amidotransferase subunit B (A8GV45; by sequence model)
- Rickettsia bellii (strain RML369-C): gatB, Aspartyl/glutamyl-tRNA(Asn/Gln) amidotransferase subunit B (Q1RHE8; by sequence model)
- Rickettsia canadensis (strain McKiel): gatB, Aspartyl/glutamyl-tRNA(Asn/Gln) amidotransferase subunit B (A8EXM0; by sequence model)
- Rickettsia conorii (strain ATCC VR-613 / Malish 7): gatB, Aspartyl/glutamyl-tRNA(Asn/Gln) amidotransferase subunit B (Q92J76; by sequence model)
- Rickettsia felis (strain ATCC VR-1525 / URRWXCal2) (Rickettsia azadi): gatB, Aspartyl/glutamyl-tRNA(Asn/Gln) amidotransferase subunit B (Q4UKF0; by sequence model)
- Rickettsia peacockii (strain Rustic): gatB, Aspartyl/glutamyl-tRNA(Asn/Gln) amidotransferase subunit B (C4K0R5; by sequence model)
- Rickettsia prowazekii (strain Madrid E): gatB, Aspartyl/glutamyl-tRNA(Asn/Gln) amidotransferase subunit B (Q9ZE11; by sequence model)
- Rickettsia rickettsii (strain Iowa): gatB, Aspartyl/glutamyl-tRNA(Asn/Gln) amidotransferase subunit B (B0BWC2; by sequence model)
- Rickettsia rickettsii (strain Sheila Smith): gatB, Aspartyl/glutamyl-tRNA(Asn/Gln) amidotransferase subunit B (A8GQX6; by sequence model)
- Rickettsia typhi (strain ATCC VR-144 / Wilmington): gatB, Aspartyl/glutamyl-tRNA(Asn/Gln) amidotransferase subunit B (Q68XL7; by sequence model)
- Rippkaea orientalis (strain PCC 8801 / RF-1) (Cyanothece sp. (strain PCC 8801)): gatB, Aspartyl/glutamyl-tRNA(Asn/Gln) amidotransferase subunit B (B7K293; by sequence model)
- Roseiflexus castenholzii (strain DSM 13941 / HLO8): gatB, Aspartyl/glutamyl-tRNA(Asn/Gln) amidotransferase subunit B (A7NQY6; by sequence model)
- Roseiflexus sp. (strain RS-1): gatB, Aspartyl/glutamyl-tRNA(Asn/Gln) amidotransferase subunit B (A5USB5; by sequence model)
- Roseobacter denitrificans (strain ATCC 33942 / OCh 114) (Erythrobacter sp. (strain OCh 114)) (Roseobacter denitrificans): gatB, Aspartyl/glutamyl-tRNA(Asn/Gln) amidotransferase subunit B (Q163L1; by sequence model)
- Ruegeria pomeroyi (strain ATCC 700808 / DSM 15171 / DSS-3) (Silicibacter pomeroyi): gatB, Aspartyl/glutamyl-tRNA(Asn/Gln) amidotransferase subunit B (Q5LPK1; by sequence model)
- Ruegeria sp. (strain TM1040) (Silicibacter sp.): gatB, Aspartyl/glutamyl-tRNA(Asn/Gln) amidotransferase subunit B (Q1GIT2; by sequence model)
- Ruminiclostridium cellulolyticum (strain ATCC 35319 / DSM 5812 / JCM 6584 / H10) (Clostridium cellulolyticum): gatB, Aspartyl/glutamyl-tRNA(Asn/Gln) amidotransferase subunit B (B8I602; by sequence model)
- Ruthia magnifica subsp. Calyptogena magnifica: gatB, Aspartyl/glutamyl-tRNA(Asn/Gln) amidotransferase subunit B (A1AW14; by sequence model)
- Saccharolobus solfataricus (strain ATCC 35092 / DSM 1617 / JCM 11322 / P2) (Sulfolobus solfataricus): gatB, Aspartyl/glutamyl-tRNA(Asn/Gln) amidotransferase subunit B (Q980Q3; by sequence model)
- Saccharophagus degradans (strain 2-40 / ATCC 43961 / DSM 17024): gatB, Aspartyl/glutamyl-tRNA(Asn/Gln) amidotransferase subunit B (Q21FS7; by sequence model)
- Salinibacter ruber (strain DSM 13855 / M31): gatB, Aspartyl/glutamyl-tRNA(Asn/Gln) amidotransferase subunit B (Q2S1B9; by sequence model)
- Salinispora arenicola (strain CNS-205): gatB, Aspartyl/glutamyl-tRNA(Asn/Gln) amidotransferase subunit B (A8M5E7; by sequence model)
- Salinispora tropica (strain ATCC BAA-916 / DSM 44818 / JCM 13857 / NBRC 105044 / CNB-440): gatB, Aspartyl/glutamyl-tRNA(Asn/Gln) amidotransferase subunit B (A4X491; by sequence model)
- Shouchella clausii (strain KSM-K16) (Alkalihalobacillus clausii): gatB, Aspartyl/glutamyl-tRNA(Asn/Gln) amidotransferase subunit B (Q5WJ19; by sequence model)
- Sinorhizobium fredii (strain NBRC 101917 / NGR234): gatB, Aspartyl/glutamyl-tRNA(Asn/Gln) amidotransferase subunit B (C3MAA7; by sequence model)
- Sinorhizobium medicae (strain WSM419) (Ensifer medicae): gatB, Aspartyl/glutamyl-tRNA(Asn/Gln) amidotransferase subunit B (A6U821; by sequence model)
- Solidesulfovibrio magneticus (strain ATCC 700980 / DSM 13731 / RS-1) (Desulfovibrio magneticus): gatB, Aspartyl/glutamyl-tRNA(Asn/Gln) amidotransferase subunit B (C4XIR3; by sequence model)
- Staphylococcus aureus: gatB, Aspartyl/glutamyl-tRNA(Asn/Gln) amidotransferase subunit B (Q9RF06; by sequence model)
- Staphylococcus aureus (strain COL): gatB, Aspartyl/glutamyl-tRNA(Asn/Gln) amidotransferase subunit B (Q5HEM3; by sequence model)
- Staphylococcus aureus (strain JH1): gatB, Aspartyl/glutamyl-tRNA(Asn/Gln) amidotransferase subunit B (A6U304; by sequence model)
- Staphylococcus aureus (strain JH9): gatB, Aspartyl/glutamyl-tRNA(Asn/Gln) amidotransferase subunit B (A5IU66; by sequence model)
- Staphylococcus aureus (strain MRSA252): gatB, Aspartyl/glutamyl-tRNA(Asn/Gln) amidotransferase subunit B (Q6GFF8; by sequence model)
- Staphylococcus aureus (strain MSSA476): gatB, Aspartyl/glutamyl-tRNA(Asn/Gln) amidotransferase subunit B (Q6G834; by sequence model)
- Staphylococcus aureus (strain MW2): gatB, Aspartyl/glutamyl-tRNA(Asn/Gln) amidotransferase subunit B (P64202; by sequence model)
- Staphylococcus aureus (strain Mu3 / ATCC 700698): gatB, Aspartyl/glutamyl-tRNA(Asn/Gln) amidotransferase subunit B (A7X426; by sequence model)
- Staphylococcus aureus (strain Mu50 / ATCC 700699): gatB, Aspartyl/glutamyl-tRNA(Asn/Gln) amidotransferase subunit B (P64201; curator inference; PMID:16809541)
- Staphylococcus aureus (strain N315): gatB, Aspartyl/glutamyl-tRNA(Asn/Gln) amidotransferase subunit B (P99169; by sequence model)
- Staphylococcus aureus (strain NCTC 8325 / PS 47): gatB, Aspartyl/glutamyl-tRNA(Asn/Gln) amidotransferase subunit B (Q2FWZ0; by sequence model)
- Staphylococcus aureus (strain Newman): gatB, Aspartyl/glutamyl-tRNA(Asn/Gln) amidotransferase subunit B (A6QIC7; by sequence model)
- Staphylococcus aureus (strain USA300 / TCH1516): gatB, Aspartyl/glutamyl-tRNA(Asn/Gln) amidotransferase subunit B (A8Z2R3; by sequence model)
- Staphylococcus aureus (strain USA300): gatB, Aspartyl/glutamyl-tRNA(Asn/Gln) amidotransferase subunit B (Q2FFJ6; by sequence model)
- Staphylococcus aureus (strain bovine RF122 / ET3-1): gatB, Aspartyl/glutamyl-tRNA(Asn/Gln) amidotransferase subunit B (Q2YU27; by sequence model)
- Staphylococcus carnosus (strain TM300): gatB, Aspartyl/glutamyl-tRNA(Asn/Gln) amidotransferase subunit B (B9DMT7; by sequence model)
- Staphylococcus epidermidis (strain ATCC 12228 / FDA PCI 1200): gatB, Aspartyl/glutamyl-tRNA(Asn/Gln) amidotransferase subunit B (Q8CRU4; by sequence model)
- Staphylococcus epidermidis (strain ATCC 35984 / DSM 28319 / BCRC 17069 / CCUG 31568 / BM 3577 / RP62A): gatB, Aspartyl/glutamyl-tRNA(Asn/Gln) amidotransferase subunit B (Q5HN35; by sequence model)
- Staphylococcus haemolyticus (strain JCSC1435): gatB, Aspartyl/glutamyl-tRNA(Asn/Gln) amidotransferase subunit B (Q4L7L3; by sequence model)
- Staphylococcus saprophyticus subsp. saprophyticus (strain ATCC 15305 / DSM 20229 / NCIMB 8711 / NCTC 7292 / S-41): gatB, Aspartyl/glutamyl-tRNA(Asn/Gln) amidotransferase subunit B (Q49YU3; by sequence model)
- Staphylococcus sp: gatB, Aspartyl/glutamyl-tRNA(Asn/Gln) amidotransferase subunit B (Q45486; by sequence model)
- Streptococcus agalactiae serotype III (strain NEM316): gatB, Aspartyl/glutamyl-tRNA(Asn/Gln) amidotransferase subunit B (Q8E3P5; by sequence model)
- Streptococcus agalactiae serotype Ia (strain ATCC 27591 / A909 / CDC SS700): gatB, Aspartyl/glutamyl-tRNA(Asn/Gln) amidotransferase subunit B (Q3JZM2; by sequence model)
- Streptococcus agalactiae serotype V (strain ATCC BAA-611 / 2603 V/R): gatB, Aspartyl/glutamyl-tRNA(Asn/Gln) amidotransferase subunit B (Q8DY26; by sequence model)
- Streptococcus equi subsp. equi (strain 4047): gatB, Aspartyl/glutamyl-tRNA(Asn/Gln) amidotransferase subunit B (C0M7E9; by sequence model)
- Streptococcus equi subsp. zooepidemicus (strain H70): gatB, Aspartyl/glutamyl-tRNA(Asn/Gln) amidotransferase subunit B (C0ME96; by sequence model)
- Streptococcus equi subsp. zooepidemicus (strain MGCS10565): gatB, Aspartyl/glutamyl-tRNA(Asn/Gln) amidotransferase subunit B (B4U198; by sequence model)
- Streptococcus gordonii (strain Challis / ATCC 35105 / BCRC 15272 / CH1 / DL1 / V288): gatB, Aspartyl/glutamyl-tRNA(Asn/Gln) amidotransferase subunit B (A8AVE3; by sequence model)
- Streptococcus mutans serotype c (strain ATCC 700610 / UA159): gatB, Aspartyl/glutamyl-tRNA(Asn/Gln) amidotransferase subunit B (Q8DSG6; by sequence model)
- Streptococcus pneumoniae (strain 70585): gatB, Aspartyl/glutamyl-tRNA(Asn/Gln) amidotransferase subunit B (C1C5H1; by sequence model)
- Streptococcus pneumoniae (strain ATCC 700669 / Spain 23F-1): gatB, Aspartyl/glutamyl-tRNA(Asn/Gln) amidotransferase subunit B (B8ZLK0; by sequence model)
- Streptococcus pneumoniae (strain ATCC BAA-255 / R6): gatB, Aspartyl/glutamyl-tRNA(Asn/Gln) amidotransferase subunit B (Q8DR11; by sequence model)
- Streptococcus pneumoniae (strain CGSP14): gatB, Aspartyl/glutamyl-tRNA(Asn/Gln) amidotransferase subunit B (B2ILX7; by sequence model)
- Streptococcus pneumoniae (strain Hungary19A-6): gatB, Aspartyl/glutamyl-tRNA(Asn/Gln) amidotransferase subunit B (B1I9M7; by sequence model)
- Streptococcus pneumoniae (strain JJA): gatB, Aspartyl/glutamyl-tRNA(Asn/Gln) amidotransferase subunit B (C1CCJ9; by sequence model)
- Streptococcus pneumoniae (strain P1031): gatB, Aspartyl/glutamyl-tRNA(Asn/Gln) amidotransferase subunit B (C1CIT7; by sequence model)
- Streptococcus pneumoniae (strain Taiwan19F-14): gatB, Aspartyl/glutamyl-tRNA(Asn/Gln) amidotransferase subunit B (C1CPU6; by sequence model)
- Streptococcus pneumoniae serotype 19F (strain G54): gatB, Aspartyl/glutamyl-tRNA(Asn/Gln) amidotransferase subunit B (B5E1P6; by sequence model)
- Streptococcus pneumoniae serotype 2 (strain D39 / NCTC 7466): gatB, Aspartyl/glutamyl-tRNA(Asn/Gln) amidotransferase subunit B (Q04M42; by sequence model)
- Streptococcus pneumoniae serotype 4 (strain ATCC BAA-334 / TIGR4): gatB, Aspartyl/glutamyl-tRNA(Asn/Gln) amidotransferase subunit B (Q97SE7; by sequence model)
- Streptococcus pyogenes serotype M1: gatB, Aspartyl/glutamyl-tRNA(Asn/Gln) amidotransferase subunit B (Q99YC1; by sequence model)
- Streptococcus pyogenes serotype M12 (strain MGAS2096): gatB, Aspartyl/glutamyl-tRNA(Asn/Gln) amidotransferase subunit B (Q1JA75; by sequence model)
- Streptococcus pyogenes serotype M12 (strain MGAS9429): gatB, Aspartyl/glutamyl-tRNA(Asn/Gln) amidotransferase subunit B (Q1JKC8; by sequence model)
- Streptococcus pyogenes serotype M18 (strain MGAS8232): gatB, Aspartyl/glutamyl-tRNA(Asn/Gln) amidotransferase subunit B (Q8NZM1; by sequence model)
- Streptococcus pyogenes serotype M2 (strain MGAS10270): gatB, Aspartyl/glutamyl-tRNA(Asn/Gln) amidotransferase subunit B (Q1JFC0; by sequence model)
- Streptococcus pyogenes serotype M28 (strain MGAS6180): gatB, Aspartyl/glutamyl-tRNA(Asn/Gln) amidotransferase subunit B (Q48RQ5; by sequence model)
- Streptococcus pyogenes serotype M3 (strain ATCC BAA-595 / MGAS315): gatB, Aspartyl/glutamyl-tRNA(Asn/Gln) amidotransferase subunit B (P0DB26; by sequence model)
- Streptococcus pyogenes serotype M3 (strain SSI-1): gatB, Aspartyl/glutamyl-tRNA(Asn/Gln) amidotransferase subunit B (P0DB27; by sequence model)
- Streptococcus pyogenes serotype M4 (strain MGAS10750): gatB, Aspartyl/glutamyl-tRNA(Asn/Gln) amidotransferase subunit B (Q1J570; by sequence model)
- Streptococcus pyogenes serotype M49 (strain NZ131): gatB, Aspartyl/glutamyl-tRNA(Asn/Gln) amidotransferase subunit B (B5XHZ8; by sequence model)
- Streptococcus pyogenes serotype M5 (strain Manfredo): gatB, Aspartyl/glutamyl-tRNA(Asn/Gln) amidotransferase subunit B (A2RCV8; by sequence model)
- Streptococcus pyogenes serotype M6 (strain ATCC BAA-946 / MGAS10394): gatB, Aspartyl/glutamyl-tRNA(Asn/Gln) amidotransferase subunit B (Q5XAC8; by sequence model)
- Streptococcus sanguinis (strain SK36): gatB, Aspartyl/glutamyl-tRNA(Asn/Gln) amidotransferase subunit B (A3CLF9; by sequence model)
- Streptococcus suis (strain 05ZYH33): gatB, Aspartyl/glutamyl-tRNA(Asn/Gln) amidotransferase subunit B (A4VT84; by sequence model)
- Streptococcus suis (strain 98HAH33): gatB, Aspartyl/glutamyl-tRNA(Asn/Gln) amidotransferase subunit B (A4VZG6; by sequence model)
- Streptococcus thermophilus (strain ATCC BAA-250 / LMG 18311): gatB, Aspartyl/glutamyl-tRNA(Asn/Gln) amidotransferase subunit B (Q5M313; by sequence model)
- Streptococcus thermophilus (strain ATCC BAA-491 / LMD-9): gatB, Aspartyl/glutamyl-tRNA(Asn/Gln) amidotransferase subunit B (Q03J82; by sequence model)
- Streptococcus thermophilus (strain CNRZ 1066): gatB, Aspartyl/glutamyl-tRNA(Asn/Gln) amidotransferase subunit B (Q5LYF0; by sequence model)
- Streptococcus uberis (strain ATCC BAA-854 / 0140J): gatB, Aspartyl/glutamyl-tRNA(Asn/Gln) amidotransferase subunit B (B9DVG5; by sequence model)
- Streptomyces avermitilis (strain ATCC 31267 / DSM 46492 / JCM 5070 / NBRC 14893 / NCIMB 12804 / NRRL 8165 / MA-4680): gatB, Aspartyl/glutamyl-tRNA(Asn/Gln) amidotransferase subunit B (Q82JL2; by sequence model)
- Streptomyces coelicolor (strain ATCC BAA-471 / A3(2) / M145): gatB, Aspartyl/glutamyl-tRNA(Asn/Gln) amidotransferase subunit B (Q9Z578; by sequence model)
- Stutzerimonas stutzeri (strain A1501) (Pseudomonas stutzeri): gatB, Aspartyl/glutamyl-tRNA(Asn/Gln) amidotransferase subunit B (A4VIA8; by sequence model)
- Sulfolobus acidocaldarius (strain ATCC 33909 / DSM 639 / JCM 8929 / NBRC 15157 / NCIMB 11770): gatB, Aspartyl/glutamyl-tRNA(Asn/Gln) amidotransferase subunit B (Q4JAU9; by sequence model)
- Sulfurimonas denitrificans (strain ATCC 33889 / DSM 1251) (Thiomicrospira denitrificans (strain ATCC 33889 / DSM 1251)): gatB, Aspartyl/glutamyl-tRNA(Asn/Gln) amidotransferase subunit B (Q30QX0; by sequence model)
- Sulfurisphaera tokodaii (strain DSM 16993 / JCM 10545 / NBRC 100140 / 7) (Sulfolobus tokodaii): gatB, Aspartyl/glutamyl-tRNA(Asn/Gln) amidotransferase subunit B (Q975Z6; by sequence model)
- Sulfurovum sp. (strain NBC37-1): gatB, Aspartyl/glutamyl-tRNA(Asn/Gln) amidotransferase subunit B (A6QAM1; by sequence model)
- Symbiobacterium thermophilum (strain DSM 24528 / JCM 14929 / IAM 14863 / T): gatB, Aspartyl/glutamyl-tRNA(Asn/Gln) amidotransferase subunit B (Q67KJ3; by sequence model)
- Synechococcus elongatus (strain ATCC 33912 / PCC 7942 / FACHB-805) (Anacystis nidulans R2): gatB, Aspartyl/glutamyl-tRNA(Asn/Gln) amidotransferase subunit B (Q31S19; by sequence model)
- Synechococcus sp. (strain ATCC 27144 / PCC 6301 / SAUG 1402/1) (Anacystis nidulans): gatB, Aspartyl/glutamyl-tRNA(Asn/Gln) amidotransferase subunit B (Q5N294; by sequence model)
- Synechococcus sp. (strain CC9605): gatB, Aspartyl/glutamyl-tRNA(Asn/Gln) amidotransferase subunit B (Q3AGQ3; by sequence model)
- Synechococcus sp. (strain CC9902): gatB, Aspartyl/glutamyl-tRNA(Asn/Gln) amidotransferase subunit B (Q3AVV7; by sequence model)
- Synechococcus sp. (strain JA-2-3B'a(2-13)) (Cyanobacteria bacterium Yellowstone B-Prime): gatB, Aspartyl/glutamyl-tRNA(Asn/Gln) amidotransferase subunit B (Q2JNH3; by sequence model)
- Synechococcus sp. (strain JA-3-3Ab) (Cyanobacteria bacterium Yellowstone A-Prime): gatB, Aspartyl/glutamyl-tRNA(Asn/Gln) amidotransferase subunit B (Q2JXB3; by sequence model)
- Synechococcus sp. (strain WH7803): gatB, Aspartyl/glutamyl-tRNA(Asn/Gln) amidotransferase subunit B (A5GPE6; by sequence model)
- Synechocystis sp. (strain ATCC 27184 / PCC 6803 / Kazusa): gatB, Aspartyl/glutamyl-tRNA(Asn/Gln) amidotransferase subunit B (P74215; by sequence model)
- Syntrophotalea carbinolica (strain DSM 2380 / NBRC 103641 / GraBd1) (Pelobacter carbinolicus): gatB, Aspartyl/glutamyl-tRNA(Asn/Gln) amidotransferase subunit B (Q3A2J9; by sequence model)
- Syntrophus aciditrophicus (strain SB): gatB1, Aspartyl/glutamyl-tRNA(Asn/Gln) amidotransferase subunit B-1 (Q2LPY6; by sequence model); gatB2, Aspartyl/glutamyl-tRNA(Asn/Gln) amidotransferase subunit B-2 (Q2LXN0; by sequence model)
- Teredinibacter turnerae (strain ATCC 39867 / T7901): gatB, Aspartyl/glutamyl-tRNA(Asn/Gln) amidotransferase subunit B (C5BSY9; by sequence model)
- Thermoanaerobacter pseudethanolicus (strain ATCC 33223 / 39E) (Clostridium thermohydrosulfuricum): gatB, Aspartyl/glutamyl-tRNA(Asn/Gln) amidotransferase subunit B (B0KBN3; by sequence model)
- Thermoanaerobacter sp. (strain X514): gatB, Aspartyl/glutamyl-tRNA(Asn/Gln) amidotransferase subunit B (B0K3S4; by sequence model)
- Thermobifida fusca (strain YX): gatB, Aspartyl/glutamyl-tRNA(Asn/Gln) amidotransferase subunit B (Q47SC0; by sequence model)
- Thermodesulfovibrio yellowstonii (strain ATCC 51303 / DSM 11347 / YP87): gatB, Aspartyl/glutamyl-tRNA(Asn/Gln) amidotransferase subunit B (B5YL60; by sequence model)
- Thermomicrobium roseum (strain ATCC 27502 / DSM 5159 / P-2): gatB, Aspartyl/glutamyl-tRNA(Asn/Gln) amidotransferase subunit B (B9KZK4; by sequence model)
- Thermosipho africanus (strain TCF52B): gatB, Aspartyl/glutamyl-tRNA(Asn/Gln) amidotransferase subunit B (B7IHR3; by sequence model)
- Thermosipho melanesiensis (strain DSM 12029 / CIP 104789 / BI429): gatB, Aspartyl/glutamyl-tRNA(Asn/Gln) amidotransferase subunit B (A6LLK6; by sequence model)
- Thermosynechococcus vestitus (strain NIES-2133 / IAM M-273 / BP-1): gatB, Aspartyl/glutamyl-tRNA(Asn/Gln) amidotransferase subunit B (Q8DGC4; by sequence model)
- Thermotoga maritima (strain ATCC 43589 / DSM 3109 / JCM 10099 / NBRC 100826 / MSB8): gatB, Aspartyl/glutamyl-tRNA(Asn/Gln) amidotransferase subunit B (Q9X100; by sequence model)
- Thermotoga neapolitana (strain ATCC 49049 / DSM 4359 / NBRC 107923 / NS-E): gatB, Aspartyl/glutamyl-tRNA(Asn/Gln) amidotransferase subunit B (B9K942; by sequence model)
- Thermotoga petrophila (strain ATCC BAA-488 / DSM 13995 / JCM 10881 / RKU-1): gatB, Aspartyl/glutamyl-tRNA(Asn/Gln) amidotransferase subunit B (A5IMT3; by sequence model)
- Thermotoga sp. (strain RQ2): gatB, Aspartyl/glutamyl-tRNA(Asn/Gln) amidotransferase subunit B (B1LC74; by sequence model)
- Thermus thermophilus (strain ATCC 27634 / DSM 579 / HB8): gatB, Aspartyl/glutamyl-tRNA(Asn/Gln) amidotransferase subunit B (Q9LCX2; by sequence model)
- Thermus thermophilus (strain ATCC BAA-163 / DSM 7039 / HB27): gatB, Aspartyl/glutamyl-tRNA(Asn/Gln) amidotransferase subunit B (Q72H75; by sequence model)
- Thioalkalivibrio sulfidiphilus (strain HL-EbGR7): gatB, Aspartyl/glutamyl-tRNA(Asn/Gln) amidotransferase subunit B (B8GL96; by sequence model)
- Thiobacillus denitrificans (strain ATCC 25259 / T1): gatB, Aspartyl/glutamyl-tRNA(Asn/Gln) amidotransferase subunit B (Q3SM40; by sequence model)
- Treponema denticola (strain ATCC 35405 / DSM 14222 / CIP 103919 / JCM 8153 / KCTC 15104): gatB, Aspartyl/glutamyl-tRNA(Asn/Gln) amidotransferase subunit B (P61348; by sequence model)
- Treponema pallidum (strain DSM 117211 / Nichols): gatB, Aspartyl/glutamyl-tRNA(Asn/Gln) amidotransferase subunit B (O83984; by sequence model)
- Treponema pallidum subsp. pallidum (strain SS14): gatB, Aspartyl/glutamyl-tRNA(Asn/Gln) amidotransferase subunit B (B2S4Q8; by sequence model)
- Trichlorobacter lovleyi (strain ATCC BAA-1151 / DSM 17278 / SZ) (Geobacter lovleyi): gatB, Aspartyl/glutamyl-tRNA(Asn/Gln) amidotransferase subunit B (B3EA25; by sequence model)
- Trichodesmium erythraeum (strain IMS101): gatB, Aspartyl/glutamyl-tRNA(Asn/Gln) amidotransferase subunit B (Q10XY9; by sequence model)
- Trichormus variabilis (strain ATCC 29413 / PCC 7937) (Anabaena variabilis): gatB, Aspartyl/glutamyl-tRNA(Asn/Gln) amidotransferase subunit B (Q3M629; by sequence model)
- Tropheryma whipplei (strain TW08/27) (Whipple's bacillus): gatB, Aspartyl/glutamyl-tRNA(Asn/Gln) amidotransferase subunit B (Q83HX1; by sequence model)
- Tropheryma whipplei (strain Twist) (Whipple's bacillus): gatB, Aspartyl/glutamyl-tRNA(Asn/Gln) amidotransferase subunit B (Q83GA2; by sequence model)
- Ureaplasma parvum serovar 3 (strain ATCC 27815 / 27 / NCTC 11736): gatB, Aspartyl/glutamyl-tRNA(Asn/Gln) amidotransferase subunit B (B1AJI4; by sequence model)
- Ureaplasma parvum serovar 3 (strain ATCC 700970): gatB, Aspartyl/glutamyl-tRNA(Asn/Gln) amidotransferase subunit B (Q9PPU6; by sequence model)
- Ureaplasma urealyticum serovar 10 (strain ATCC 33699 / Western): gatB, Aspartyl/glutamyl-tRNA(Asn/Gln) amidotransferase subunit B (B5ZC51; by sequence model)
- Variovorax paradoxus (strain S110): gatB, Aspartyl/glutamyl-tRNA(Asn/Gln) amidotransferase subunit B (C5CY39; by sequence model)
- Vesicomyosocius okutanii subsp. Calyptogena okutanii (strain HA): gatB, Aspartyl/glutamyl-tRNA(Asn/Gln) amidotransferase subunit B (A5CX66; by sequence model)
- Wolbachia pipientis subsp. Culex pipiens (strain wPip): gatB, Aspartyl/glutamyl-tRNA(Asn/Gln) amidotransferase subunit B (B3CN64; by sequence model)
- Wolbachia pipientis wMel: gatB, Aspartyl/glutamyl-tRNA(Asn/Gln) amidotransferase subunit B (P61349; by sequence model)
- Wolbachia sp. subsp. Brugia malayi (strain TRS): gatB, Aspartyl/glutamyl-tRNA(Asn/Gln) amidotransferase subunit B (Q5GRT2; by sequence model)
- Wolbachia sp. subsp. Drosophila simulans (strain wRi): gatB, Aspartyl/glutamyl-tRNA(Asn/Gln) amidotransferase subunit B (C0R5B9; by sequence model)
- Wolinella succinogenes (strain ATCC 29543 / DSM 1740 / CCUG 13145 / JCM 31913 / LMG 7466 / NCTC 11488 / FDC 602W) (Vibrio succinogenes): gatB, Aspartyl/glutamyl-tRNA(Asn/Gln) amidotransferase subunit B (Q7M7Y2; by sequence model)
- Xanthobacter versatilis: gatB, Aspartyl/glutamyl-tRNA(Asn/Gln) amidotransferase subunit B (A7IMA9; by sequence model)
- Zymomonas mobilis subsp. mobilis (strain ATCC 31821 / ZM4 / CP4): gatB, Aspartyl/glutamyl-tRNA(Asn/Gln) amidotransferase subunit B (Q5NPF4; by sequence model)

Literature: PMID:11880622, PMID:19520089, PMID:11585842, PMID:16809541, PMID:10966471, PMID:9789001
